RHEA:83243: 3-demethylubiquinone-10 + NADH + 2 H(+) = 3-demethylubiquinol-10 + NAD(+)

Left side:
- 3-demethylubiquinone-10 [3-demethylubiquinone-10(1−)]: CHEBI:231824; formula C58H87O4, charge -1; SMILES COC1=C([O-])C(=O)C(C)=C(C/C=C(\C)CC/C=C(\C)CC/C=C(\C)CC/C=C(\C)CC/C=C(\C)CC/C=C(\C)CC/C=C(\C)CC/C=C(\C)CC/C=C(\C)CCC=C(C)C)C1=O
- NADH [NADH(2−)]: CHEBI:57945; formula C21H27N7O14P2, charge -2; SMILES NC(=O)C1=CN([C@@H]2O[C@H](COP(=O)([O-])OP(=O)([O-])OC[C@H]3O[C@@H](n4cnc5c(N)ncnc54)[C@H](O)[C@@H]3O)[C@@H](O)[C@H]2O)C=CC1
- 2 x H(+) [hydron]: CHEBI:15378; formula H, charge 1; SMILES [H+]
Right side:
- 3-demethylubiquinol-10: CHEBI:64182; formula C58H90O4, charge 0; SMILES COc1c(O)c(O)c(C)c(C/C=C(\C)CC/C=C(\C)CC/C=C(\C)CC/C=C(\C)CC/C=C(\C)CC/C=C(\C)CC/C=C(\C)CC/C=C(\C)CC/C=C(\C)CCC=C(C)C)c1O
- NAD(+) [NAD(1−)]: CHEBI:57540; formula C21H26N7O14P2, charge -1; SMILES NC(=O)c1ccc[n+]([C@@H]2O[C@H](COP(=O)([O-])OP(=O)([O-])OC[C@H]3O[C@@H](n4cnc5c(N)ncnc54)[C@H](O)[C@@H]3O)[C@@H](O)[C@H]2O)c1
Reaction SMILES (left to right): COC1=C([O-])C(=O)C(C)=C(C/C=C(\C)CC/C=C(\C)CC/C=C(\C)CC/C=C(\C)CC/C=C(\C)CC/C=C(\C)CC/C=C(\C)CC/C=C(\C)CC/C=C(\C)CCC=C(C)C)C1=O.NC(=O)C1=CN([C@@H]2O[C@H](COP(=O)([O-])OP(=O)([O-])OC[C@H]3O[C@@H](N4C=NC5=C4N=CN=C5N)[C@H](O)[C@@H]3O)[C@@H](O)[C@H]2O)C=CC1.[H+].[H+]>>COC1=C(O)C(C/C=C(\C)CC/C=C(\C)CC/C=C(\C)CC/C=C(\C)CC/C=C(\C)CC/C=C(\C)CC/C=C(\C)CC/C=C(\C)CC/C=C(\C)CCC=C(C)C)=C(C)C(O)=C1O.NC(=O)C1=CC=C[N+]([C@@H]2O[C@H](COP(=O)([O-])OP(=O)([O-])OC[C@H]3O[C@@H](N4C=NC5=C4N=CN=C5N)[C@H](O)[C@@H]3O)[C@@H](O)[C@H]2O)=C1
Status: approved, chemically balanced.
Gene Ontology function: GO:0050136 NADH dehydrogenase (quinone) (non-electrogenic) activity
Specific form of: a 3-demethylubiquinone + NADH + 2 H(+) = a 3-demethylubiquinol + NAD(+) (RHEA:83235)

Enzymes curated in Swiss-Prot (4 proteins, 4 organisms):
- Homo sapiens (Human): RTN4IP1, NAD(P)H oxidoreductase RTN4IP1, mitochondrial (Q8WWV3; experimental; PMID:37884807)
- Bos taurus (Bovine): RTN4IP1, NAD(P)H oxidoreductase RTN4IP1, mitochondrial (Q0VC50; by similarity)
- Danio rerio (Zebrafish) (Brachydanio rerio): rtn4ip1, NAD(P)H oxidoreductase RTN4IP1, mitochondrial (Q7T3C7; by similarity)
- Mus musculus (Mouse): Rtn4ip1, NAD(P)H oxidoreductase RTN4IP1, mitochondrial (Q924D0; by similarity)

Literature: PMID:37884807
